Organism: Rhizobium meliloti (strain 1021) (Ensifer meliloti) (Sinorhizobium meliloti)

Member: Cobalamin biosynthesis protein CobD, gene cobD (R01943), UniProt Q92P50
  Location: Cell membrane; Multi-pass membrane protein
  Function: Converts cobyric acid to cobinamide by the addition of aminopropanol on the F carboxylic group.
  Evidence for the pathway: by sequence model
Member: Cobyric acid synthase, gene cobQ (R01963), UniProt Q92P31
  Function: Catalyzes amidations at positions B, D, E, and G on adenosylcobyrinic A,C-diamide. NH(2) groups are provided by glutamine, and one molecule of ATP is hydrogenolyzed for each amidation.
  Evidence for the pathway: by sequence model

Sub-pathway: cob(II)yrinate a,c-diamide from precorrin-2 (aerobic route)
Step 9 of 10: Hydrogenobyrinate a,c-diamide synthase, gene cobB (R01945), UniProt Q92P48, EC 6.3.5.9
  hydrogenobyrinate + 2 L-glutamine + 2 ATP + 2 H2O = hydrogenobyrinate a,c-diamide + 2 L-glutamate + 2 ADP + 2 phosphate + 2 H(+) [RHEA:12544]
  Cofactors: Mg(2+)
  Function: Catalyzes the ATP-dependent amidation of the two carboxylate groups at positions a and c of hydrogenobyrinate, using either L-glutamine or ammonia as the nitrogen source.
  Evidence for the pathway: by sequence model

Sub-pathway: adenosylcobalamin from cob(II)yrinate a,c-diamide
Step 7 of 7: Adenosylcobinamide-GDP ribazoletransferase, gene cobS (R01885), UniProt Q92P97, EC 2.7.8.26
  alpha-ribazole + adenosylcob(III)inamide-GDP = adenosylcob(III)alamin + GMP + H(+) [RHEA:16049]
  alpha-ribazole 5'-phosphate + adenosylcob(III)inamide-GDP = adenosylcob(III)alamin 5'-phosphate + GMP + H(+) [RHEA:23560]
  Cofactors: Mg(2+)
  Location: Cell inner membrane; Multi-pass membrane protein
  Function: Joins adenosylcobinamide-GDP and alpha-ribazole to generate adenosylcobalamin (Ado-cobalamin). Also synthesizes adenosylcobalamin 5'-phosphate from adenosylcobinamide-GDP and alpha-ribazole 5'-phosphate.
  Evidence for the pathway: by sequence model

Pathway: adenosylcobalamin biosynthesis (cofactor biosynthesis) in Rhizobium meliloti (strain 1021) (Ensifer meliloti) (Sinorhizobium meliloti).
